Reaction: O2 + (S)-4-Hydroxymandelate <-> CO2 + H2O2 + 4-Hydroxybenzaldehyde (SABIO-RK)